dehydrosecodine (cpd47359) in ModelSEED biochemistry

formula C21H25N2O2, charge 1, mass 337.441; SMILES C=C(C(=O)OC)c1[nH]c2ccccc2c1CC[NH+]1C=C(CC)C=CC1; InChIKey FGHJSNGBTCVANJ-UHFFFAOYSA-O

Synonyms: methyl 2-{3-[2-(5-ethyl-1(2H)-pyridinyl)ethyl]-1H-indol-2-yl}acrylate

MetaCyc CPD-21545

Formed in:
- dihydroprecondylocarpine acetate (enamine form) <=> Acetate + H+ + dehydrosecodine (rxn57457)
Consumed in:
- dehydrosecodine <=> Tabersonine (rxn59266)
- dehydrosecodine <=> H+ + Catharanthine (rxn60165)